m5C levels of transcripts in schizonts and/or gametocyte stages (part 1 of 2)

Organism: Plasmodium falciparum 3D7
Source: Malaria Parasite Metabolic Pathways (MPMP)

Proteins in the map (part 1 of 2):
- PF3D7_0104300: ubiquitin carboxyl-terminal hydrolase 1, putative
- PF3D7_0105800: cyclin-dependent kinases regulatory subunit, putative
- PF3D7_0106200: conserved Plasmodium protein, unknown function
- PF3D7_0106300: calcium-transporting ATPase, ATP6
- PF3D7_0109000: photosensitized INA-labeled protein PHIL1
- PF3D7_0110000: conserved Plasmodium protein, unknown function
- PF3D7_0110600: phosphatidylinositol-4-phosphate 5-kinase
- PF3D7_0113000: glutamic acid-rich protein
- PF3D7_0201900: erythrocyte membrane protein 3
- PF3D7_0202700: octaprenyl pyrophosphate synthase
- PF3D7_0203000: repetitive organellar protein, putative
- PF3D7_0203400: conserved Plasmodium protein, unknown function
- PF3D7_0205900: 26S proteasome regulatory subunit RPN1, putative
- PF3D7_0206500: conserved Plasmodium protein, unknown function
- PF3D7_0206700: adenylosuccinate lyase
- PF3D7_0206800: merozoite surface protein 2
- PF3D7_0207500: serine repeat antigen 6
- PF3D7_0208700: shs2 domain-containing protein, putative
- PF3D7_0210300: monocarboxylate transporter, putative
- PF3D7_0211900: pseudouridine synthase
- PF3D7_0212100: conserved Plasmodium protein, unknown function
- PF3D7_0214000: T-complex protein 1 subunit theta
- PF3D7_0214300: conserved Plasmodium protein, unknown function
- PF3D7_0214400: protein ltv1, putative
- PF3D7_0215000: acyl-CoA synthetase
- PF3D7_0216900: conserved Plasmodium protein, unknown function
- PF3D7_0218400: ATPdependent RNA helicase ddx47, putative
- PF3D7_0219300: conserved Plasmodium protein, unknown function
- PF3D7_0219600: replication factor c subunit 1
- PF3D7_0220500: Plasmodium exported protein (hyp2), unknown function
- PF3D7_0220600: Plasmodium exported protein (hyp9), unknown function
- PF3D7_0300100: erythrocyte membrane protein 1, PfEMP1
- PF3D7_0302200: cytoadherence linked asexual protein 3.2
- PF3D7_0303700: lipoamide acyltransferase component of branched-chain alpha-keto acid dehydrogenase complex
- PF3D7_0304800: conserved Plasmodium membrane protein, unknown function
- PF3D7_0305100: conserved Plasmodium protein, unknown function; ZC4H13
- PF3D7_0305500: protein dopey homolog, putative
- PF3D7_0306200: activator of Hsp90 ATPase, AHA1
- PF3D7_0306600: ATP synthase-associated protein, putative, ATPTG17
- PF3D7_0308200: T-complex protein 1 subunit eta
- PF3D7_0309500: asparagine synthetase [glutamine-hydrolyzing], putative
- PF3D7_0309600: 60S acidic ribosomal protein P2
- PF3D7_0310600: SAC3/GNAP family-related protein, putative
- PF3D7_0311500: conserved Plasmodium protein, unknown function
- PF3D7_0313100: ubiquitin-protein ligase, putative
- PF3D7_0314400: serine/threonine protein phosphatase 6, putative
- PF3D7_0316100: ribosomal protein l27, mitochondrial, putative
- PF3D7_0316300: inorganic pyrophosphatase
- PF3D7_0319900: conserved Plasmodium protein, unknown function
- PF3D7_0320500: nicotinamidase, putative
- PF3D7_0320700: signal peptidase complex subunit SPC2, putative
- PF3D7_0321000: conserved Plasmodium protein, unknown function
- PF3D7_0321600: ATP-dependent RNA helicase ddx42, putative
- PF3D7_0321800: WD repeat-containing protein, putative
- PF3D7_0321900: cyclic amine resistance locus protein
- PF3D7_0323400: Rh5 interacting protein
- PF3D7_0402000: Plasmodium exported protein (PHISTa), unknown function
- PF3D7_0403300: conserved Plasmodium protein, unknown function
- PF3D7_0404300: conserved Plasmodium protein, unknown function
- PF3D7_0405400: pre-mRNA-processing-splicing factor 8, putative
- PF3D7_0405700: lysine decarboxylase, putative
- PF3D7_0406200: parasitophorous vacuole membrane protein s16; sexual stage-specific protein s16
- PF3D7_0406700: klraq domain-containing protein, putative
- PF3D7_0407900: AAA family ATPase, putative
- PF3D7_0408200: conserved Plasmodium protein, unknown function
- PF3D7_0408900: tRNA N6-adenosine threonylcarbamoyltransferase
- PF3D7_0410800: conserved Plasmodium protein, unknown function
- PF3D7_0411200: pp-loop family protein, putative
- PF3D7_0413100: erythrocyte membrane protein 1, PfEMP1
- PF3D7_0413600: 26S protease regulatory subunit 6B, putative; 26S proteasome AAA-ATPase subunit RPT3
- PF3D7_0415300: cdc2-related protein kinase 3
- PF3D7_0415800: phil1-interacting candidate pic3
- PF3D7_0416100: glutamyl-tRNA(Gln) amidotransferase subunit A
- PF3D7_0416200: prkr-interacting protein 1, putative
- PF3D7_0417000: conserved Plasmodium protein, unknown function
- PF3D7_0417400: conserved Plasmodium protein, unknown function
- PF3D7_0418300: conserved Plasmodium protein, unknown function
- PF3D7_0419800: 60S ribosomal protein L7ae/L30e, putative
- PF3D7_0420300: AP2 domain transcription factor
- PF3D7_0420700: erythrocyte membrane protein 1, PfEMP1
- PF3D7_0421100: erythrocyte membrane protein 1, PfEMP1
- PF3D7_0421300: erythrocyte membrane protein 1, PfEMP1
- PF3D7_0425900: PIR protein rifin
- PF3D7_0500100: erythrocyte membrane protein 1, PfEMP1
- PF3D7_0502000: vacuolar protein sorting-associated protein 11, putative
- PF3D7_0503400: actin-depolymerizing factor 1
- PF3D7_0504200: ATP-dependent RNA helicase ddx27, putative
- PF3D7_0504500: molo1 domain-containing protein, putative
- PF3D7_0504900: transmembrane protein tmem222, putative
- PF3D7_0505100: trafficking protein particle complex subunit 8, putative
- PF3D7_0505500: DNA mismatch repair protein MSH6, putative
- PF3D7_0506000: conserved Plasmodium protein, unknown function
- PF3D7_0506100: 60s ribosomal subunit protein L24, putative
- PF3D7_0507200: subtilisin-like protease 3
- PF3D7_0507500: subtilisin-like protease 1
- PF3D7_0508000: 6-cysteine protein
- PF3D7_0508900: protein aap6
- PF3D7_0513900: conserved Plasmodium protein, unknown function
- PF3D7_0514500: conserved Plasmodium membrane protein, unknown function
- PF3D7_0514600: ribose-5-phosphate isomerase
- PF3D7_0515700: glideosome-associated protein 40, putative
- PF3D7_0516500: major facilitator superfamily domain-containing protein, putative, MFS1
- PF3D7_0517800: apicortin
- PF3D7_0518300: proteasome subunit beta type-1, putative
- PF3D7_0519300: protoheme ix farnesyltransferase COX10
- PF3D7_0519600: zinc finger protein, putative
- PF3D7_0520100: protein phosphatase PPM9, putative
- PF3D7_0521300: zinc finger protein, putative
- PF3D7_0521900: conserved Plasmodium protein, unknown function
- PF3D7_0522400: conserved Plasmodium protein, unknown function
- PF3D7_0523200: heptatricopeptide repeat-containing protein, putative
- PF3D7_0527200: ubiquitin carboxyl-terminal hydrolase 14
- PF3D7_0527300: methionine aminopeptidase 1a, putative
- PF3D7_0529400: conserved Plasmodium protein, unknown function
- PF3D7_0530600: XAP-5 DNA binding protein, putative
- PF3D7_0530700: conserved Plasmodium protein, unknown function
- PF3D7_0532000: 28S ribosomal RNA
- PF3D7_0601100: exported protein family 3 Plasmodium exported protein (hyp4), unknown function
- PF3D7_0602600: sac3 domain-containing protein, putative
- PF3D7_0603400: trophozoite exported protein 1
- PF3D7_0603800: NdP2 protein, putative
- PF3D7_0604400: conserved Plasmodium protein, unknown function
- PF3D7_0606100: RNA-binding protein, putative
- PF3D7_0606700: coatomer alpha subunit, putative
- PF3D7_0607000: translation initiation factor IF-2, putative
- PF3D7_0607900: conserved Plasmodium protein, unknown function
- PF3D7_0608500: proteasome subunit alpha type-2, putative
- PF3D7_0608800: ornithine aminotransferase
- PF3D7_0610200: RNA-binding protein, putative
- PF3D7_0610400: histone H3
- PF3D7_0611500: conserved Plasmodium protein, unknown function
- PF3D7_0611700: 60S ribosomal protein L39
- PF3D7_0611900: lsm12, putative
- PF3D7_0612200: leucine-rich repeat protein
- PF3D7_0612900: nucleolar GTP-binding protein 1, putative
- PF3D7_0614900: conserved Plasmodium membrane protein, unknown function
- PF3D7_0615200: conserved Plasmodium protein, unknown function
- PF3D7_0616300: conserved Plasmodium protein, unknown function
- PF3D7_0618900: phosphatidylinositol N-acetylglucosaminyltransferase subunit GPI1
- PF3D7_0620700: DnaJ protein, putative
- PF3D7_0621400: Pf77 protein inner membrane complex protein 1j, putative
- PF3D7_0622100: conserved Plasmodium protein, unknown function
- PF3D7_0623200: ferredoxin--NADP reductase
- PF3D7_0623300
- PF3D7_0623700: ATP-dependent RNA helicase suv3, putative
- PF3D7_0624000: hexokinase
- PF3D7_0624100: conserved Plasmodium protein, unknown function
- PF3D7_0624200: surp domain-containing protein, putative
- PF3D7_0624600: iswi chromatin-remodeling complex atpase
- PF3D7_0626200: conserved Plasmodium protein, unknown function
- PF3D7_0626700: ATPase, putative
- PF3D7_0627400: mitochondrial import inner membrane translocase subunit TIM22, putative
- PF3D7_0628100: hect domain-containing protein 1, putative
- PF3D7_0628200: eukaryotic translation initiation factor 2-alpha kinase
- PF3D7_0628300: choline/ethanolaminephosphotransferase, putative
- PF3D7_0628500: conserved Plasmodium protein, unknown function
- PF3D7_0629400: polyadenylate-binding protein 3, putative
- PF3D7_0629700: SET domain protein, putative
- PF3D7_0630000: CPW-WPC family protein, putative
- PF3D7_0701900: Plasmodium exported protein, unknown function
- PF3D7_0703200: conserved Plasmodium protein, unknown function
- PF3D7_0704600: HECT-type E3 ubiquitin ligase UT
- PF3D7_0704900: peptide chain release factor 2
- PF3D7_0705900: ATP synthase subunit C, putative
- PF3D7_0710100: conserved Plasmodium protein, unknown function
- PF3D7_0710200: conserved Plasmodium protein, unknown function
- PF3D7_0710500: conserved Plasmodium protein, unknown function
- PF3D7_0714000: histone H2B variant
- PF3D7_0715000: 4-nitrophenylphosphatase
- PF3D7_0716000: RNA-binding protein, putative
- PF3D7_0716100: protein SDA1, putative
- PF3D7_0716500: conserved Plasmodium protein, unknown function
- PF3D7_0717200: conserved Plasmodium protein, unknown function
- PF3D7_0717500: calcium-dependent protein kinase 4, CDPK4
- PF3D7_0718100: exported serine/threonine protein kinase
- PF3D7_0718400: ribosomal protein S8, mitochondrial, putative
- PF3D7_0720400: ferrodoxin reductase-like protein
- PF3D7_0721000: conserved Plasmodium membrane protein, unknown function
- PF3D7_0721400: rhoptry protein, putative
- PF3D7_0721500: conserved Plasmodium membrane protein, unknown function
- PF3D7_0722100: protein pelota homolog, putative
- PF3D7_0722300: ubiquitin carboxyl-terminal hydrolase, putative
- PF3D7_0722400: OBG-like ATPase 1, putative
- PF3D7_0722900: conserved Plasmodium protein, unknown function
- PF3D7_0724100: conserved Plasmodium protein, unknown function
- PF3D7_0725400: conserved Plasmodium protein, unknown function
- PF3D7_0727000: vacuolar protein sorting-associated protein 53, putative
- PF3D7_0728300: conserved Plasmodium protein, unknown function
- PF3D7_0728600: ring zinc finger protein, putative
- PF3D7_0730400: imp1-like protein, putative
- PF3D7_0730900: EMP1-trafficking protein
- PF3D7_0731100: gametocyte exported protein 11 EMP1-trafficking protein
- PF3D7_0731600: acyl-CoA synthetase
- PF3D7_0801000: Plasmodium exported protein PHISTc
- PF3D7_0802200: 1-cys peroxiredoxin
- PF3D7_0802400: cyclin-like protein, putative
- PF3D7_0803000: peptidyl-prolyl cis-trans isomerase
- PF3D7_0803500: AAA family ATPase, putative
- PF3D7_0805200: IMC-associated apicomplexan protein, putative gamete release protein, putative
- PF3D7_0806700: conserved Plasmodium membrane protein, unknown function
- PF3D7_0806800: v-type proton atpase subunit a, putative
- PF3D7_0807600: conserved Plasmodium protein, unknown function
- PF3D7_0807800: 26S proteasome regulatory subunit RPN10, putative
- PF3D7_0809600: peptidase family C50, putative separase, putative
- PF3D7_0810000: acyl-CoA binding protein, putative
- PF3D7_0810300: protein phosphatase PPM5, putative
- PF3D7_0812100: conserved protein, unknown function
- PF3D7_0812500: RNA-binding protein, putative
- PF3D7_0813400: conserved Plasmodium protein, unknown function
- PF3D7_0813700: ABC transporter F family member 1, putative, ABCF1
- PF3D7_0814000: 60S ribosomal protein L13-2, putative
- PF3D7_0814900: superoxide dismutase [Fe]
- PF3D7_0815200: importin beta, putative
- PF3D7_0815300: FAD-dependent monooxygenase, putative
- PF3D7_0815500: conserved Plasmodium protein, unknown function
- PF3D7_0816600: chaperone protein ClpB1
- PF3D7_0816800: meiotic recombination protein DMC1, putative
- PF3D7_0818900: PfHsp70-1
- PF3D7_0819000: ribonuclease, putative
- PF3D7_0819900: U6 snRNA-associated Sm-like protein LSm3, putative
- PF3D7_0820200: phosphatidylglycerophosphate synthase
- PF3D7_0821300: ATP-dependent RNA helicase dhx36, putative
- PF3D7_0821400: conserved Plasmodium protein, unknown function
- PF3D7_0821700: 60S ribosomal protein L22, putative
- PF3D7_0822400: conserved Plasmodium protein, unknown function
- PF3D7_0822600: protein transport protein SEC23
- PF3D7_0823000: serine/threonine protein kinase vps15
- PF3D7_0824300: GTP-binding protein obg2, putative
- PF3D7_0824400: nucleoside transporter 2, NT2
- PF3D7_0825000: conserved Plasmodium protein, unknown function
- PF3D7_0825200: translation initiation factor IF-3
- PF3D7_0826700: receptor for activated c kinase
- PF3D7_0827800: SET domain protein, putative
- PF3D7_0827900: protein disulfide isomerase
- PF3D7_0828300: conserved Plasmodium protein, unknown function
- PF3D7_0828500: translation initiation factor eIF-2B subunit alpha, putative
- PF3D7_0828800: GPI-anchored micronemal antigen
- PF3D7_0828900: conserved Plasmodium protein, unknown function
- PF3D7_0829100: coiled-coil domain-containing protein 124, putative
- PF3D7_0830800: surface-associated interspersed protein 8.2 (SURFIN 8.2)
- PF3D7_0831200: DnaJ protein, putative
- PF3D7_0831700: PfHsp70-x
- PF3D7_0831800: histidine-rich protein II
- PF3D7_0901700: Plasmodium exported protein (hyp5), unknown function
- PF3D7_0903600: conserved Plasmodium protein, unknown function
- PF3D7_0903700: alpha tubulin 1
- PF3D7_0906500: arginase
- PF3D7_0907000: conserved Plasmodium protein, unknown function
- PF3D7_0907400: ATP-dependent protease ATPase subunit ClpY
- PF3D7_0907500: conserved Plasmodium protein, unknown function
- PF3D7_0907900: peptide deformylase
- PF3D7_0908800: mitochondrial carrier protein, putative
- PF3D7_0908900: conserved Plasmodium protein, unknown function
- PF3D7_0910400: selenide water dikinase, putative
- PF3D7_0912200: conserved Plasmodium membrane protein, unknown function
- PF3D7_0913500: apicoplast-minus ipp-rescued 4
- PF3D7_0914100: conserved Plasmodium protein, unknown function
- PF3D7_0915400: ATP-dependent 6-phosphofructokinase
- PF3D7_0916700: RNA-binding protein musashi, putative
- PF3D7_0921900: conserved Plasmodium protein, unknown function
- PF3D7_0922500: phosphoglycerate kinase
- PF3D7_0924400: conserved Plasmodium protein, unknown function
- PF3D7_0924900: alpha-tubulin N-acetyltransferase, putative
- PF3D7_0926400: monocarboxylate transporter, putative
- PF3D7_0927000: Hsp90 co-chaperone p23
- PF3D7_0927100: conserved Plasmodium protein, unknown function
- PF3D7_0929900: conserved Plasmodium protein, unknown function
- PF3D7_0930600: peptidyl-prolyl cis-trans isomerase
- PF3D7_0931400: pub domain-containing protein, putative
- PF3D7_0931500: conserved Plasmodium protein, unknown function
- PF3D7_0931800: proteasome subunit beta type-6, putative
- PF3D7_0932300: M18 aspartyl aminopeptidase
- PF3D7_0933100: conserved Plasmodium protein, unknown function
- PF3D7_0933200: calcyclin binding protein, putative
- PF3D7_0935400: gametocyte development protein 1
- PF3D7_0935600: gametocytogenesis-implicated protein
- PF3D7_0935900: ring-exported protein 1
- PF3D7_0936300: ring-exported protein 3
- PF3D7_1000200: PIR protein rifin
- PF3D7_1001600: exported lipase 2
- PF3D7_1002500: conserved Plasmodium protein, unknown function
- PF3D7_1003300: N-terminal acetyltransferase A complex catalytic subunit ARD1, putative
- PF3D7_1004400: RNA-binding protein, putative
- PF3D7_1005200: conserved Plasmodium protein, unknown function
- PF3D7_1005600: DnaJ protein, putative
- PF3D7_1006600: phosducin-like protein, putative
- PF3D7_1007500: conserved Plasmodium protein, unknown function
- PF3D7_1008400: 26S protease regulatory subunit 4, putative
- PF3D7_1008800: nucleolar protein 5, putative
- PF3D7_1008900: adenylate kinase
- PF3D7_1009900: heptatricopeptide repeat-containing protein, putative
- PF3D7_1011400: proteasome subunit beta type-5
- PF3D7_1013100: U3 small nucleolar RNA-associated protein 13, putative
- PF3D7_1013300: conserved Plasmodium protein, unknown function
- PF3D7_1013800: conserved Plasmodium protein, unknown function
- PF3D7_1014300: spry domain-containing protein, putative
- PF3D7_1014600: transcriptional coactivator ADA2
- PF3D7_1014700: prohibitin 2, putative
- PF3D7_1015800: ribonucleoside-diphosphate reductase small chain, putative
- PF3D7_1015900: enolase
- PF3D7_1016300: glycophorin binding protein
- PF3D7_1016400: serine/threonine protein kinase, FIKK family
- PF3D7_1017400: phosphomannomutase
- PF3D7_1017800: conserved Plasmodium protein, unknown function
- PF3D7_1019100: conserved Plasmodium protein, unknown function
- PF3D7_1019200: conserved Plasmodium protein, unknown function
- PF3D7_1019500: tmem94 domain-containing protein, putative
- PF3D7_1020400: rRNA(cytosine-c(5))-methyltransferase, putative
- PF3D7_1020800: dihydrolipoamide acyltransferase component E2
- PF3D7_1020900: ADP-ribosylation factor 1
- PF3D7_1021000: conserved Plasmodium protein, unknown function
- PF3D7_1023000: conserved Plasmodium membrane protein, unknown function
- PF3D7_1023400: HORMA domain protein, putative
- PF3D7_1023500: conserved Plasmodium protein, unknown function
- PF3D7_1024100: conserved Plasmodium protein, unknown function
- PF3D7_1024800: exported protein 3
- PF3D7_1026900: biotin-protein ligase 1
- PF3D7_1027000: conserved Plasmodium protein, unknown function
- PF3D7_1027300: peroxiredoxin merozoite capping protein 1
- PF3D7_1027600: meiotic recombination protein spo11-2, putative
- PF3D7_1027700: centrin-3
- PF3D7_1030100: pre-mRNA-splicing factor ATP-dependent RNA helicase PRP22, putative
- PF3D7_1030300: conserved Plasmodium protein, unknown function
- PF3D7_1030900: ookinete surface protein p28
- PF3D7_1032400: phosphatidylinositol N-acetylglucosaminyltransferase subunit A, putative
- PF3D7_1032500: DER1-like protein, putative
- PF3D7_1033600: pre-mRNA-splicing factor cef1, putative
- PF3D7_1033700: bromodomain protein 2
- PF3D7_1034000: Sec1 family protein, putative, SLY1
- PF3D7_1035200: S-antigen
- PF3D7_1038400: gametocyte-specific protein
- PF3D7_1100100: erythrocyte membrane protein 1, PfEMP1
- PF3D7_1102300: Plasmodium exported protein, unknown function
- PF3D7_1102700: early transcribed membrane protein 11.1
- PF3D7_1103800: CCR4-NOT transcription complex subunit not1-g, putative
- PF3D7_1104200: chromatin remodeling protein
- PF3D7_1106900: conserved Plasmodium protein, unknown function

Category: Genetic Information Processing > Transcription- Biogenesis of RNA
